hsa-miR-137-3p
Organism: Homo sapiens
Identifier: MIMAT0000429

Regulation collected from pathway and interaction resources:
1. EZH2 (Histone-lysine N-methyltransferase EZH2) regulates transcription of hsa-miR-137-3p [TransmiR; PMID 20368621]
2. FOXD3 (Forkhead box protein D3) induces transcription of hsa-miR-137-3p [TransmiR; PMID 24970808]
3. MECP2 (Methyl-CpG-binding protein 2) regulates transcription of hsa-miR-137-3p [TransmiR; PMID 20368621]
4. NR2E1 (Nuclear receptor subfamily 2 group E member 1) represses transcription of hsa-miR-137-3p [TransmiR; PMID 26965827]
5. REST (RE1-silencing transcription factor) regulates transcription of hsa-miR-137-3p [TransmiR; PMID 25154622]
6. SNAI2 (Zinc finger protein SNAI2) induces transcription of hsa-miR-137-3p [TransmiR; PMID 28610956]
7. SOX2 (Transcription factor SOX-2) regulates transcription of hsa-miR-137-3p [TransmiR; PMID 20368621]
8. YY1 (Transcriptional repressor protein YY1) induces transcription of hsa-miR-137-3p [TransmiR; PMID 25434007]